Category: Taste Disorder, Secondary, Bitter
Organism: Homo sapiens
Source: DisGeNet, disease

Members (2):
- FAS, OXT